# protein-Npi-phosphohistidine---D-glucose phosphotransferase
EC 2.7.1.199
Class: Transferases > Transferring phosphorus-containing groups > Phosphotransferases with an alcohol group as acceptor
Systematic name: protein-Npi-phospho-L-histidine:D-glucose Npi-phosphotransferase
Also called: ptsG (gene name); D-glucose PTS permease; EIIGlc; Enzyme IIGlc

Reaction:
* [protein]-Npi-phospho-L-histidine + D-glucose[side 1] = [protein]-L-histidine + D-glucose 6-phosphate[side 2]

Reactions in KEGG:
* Protein N(pi)-phospho-L-histidine + D-Glucose <=> Protein histidine + alpha-D-Glucose 6-phosphate (R02738)

Substrates:
* [protein]-Npi-phospho-L-histidine; D-glucose[side 1]

Products:
* [protein]-L-histidine; D-glucose 6-phosphate[side 2]

Pathways:
* Glycolysis / Gluconeogenesis (map00010)
* Amino sugar and nucleotide sugar metabolism (map00520)
* Metabolic pathways (map01100)

Comment:
* This enzyme is a component (known as enzyme II) of a phosphoenolpyruvate (PEP)-dependent, sugar transporting phosphotransferase system (PTS). The system, which is found only in prokaryotes, simultaneously transports its substrate from the periplasm or extracellular space into the cytoplasm and phosphorylates it. The phosphate donor, which is shared among the different systems, is a phospho-carrier protein of low molecular mass that has been phosphorylated by EC 2.7.3.9 (phosphoenolpyruvate---protein phosphotransferase). Enzyme II, on the other hand, is specific for a particular substrate, although in some cases alternative substrates can be transported with lower efficiency. The reaction involves a successive transfer of the phosphate group to several amino acids within the enzyme before the final transfer to the substrate.

Orthologs:
* glucose PTS system EIICBA or EIICB component (ptsG, glcA, K20118)
* glucose PTS system EIIB component (ptsGb, K02778)
* glucose PTS system EIICB or EIICBA component (ptsG, K02779): E. coli ptsG
* maltose/glucose PTS system EIICB component (malX, K02791): E. coli malX

History:
* EC 2.7.1.199 created 1972 as EC 2.7.1.69, part transferred 2016 to EC 2.7.1.199

References:
* Stock JB et al. Sugar transport by the bacterial phosphotransferase system. The glucose receptors of the Salmonella typhimurium phosphotransferase system. J Biol Chem 257:14543-52 (1982) PMID:6292227
* Erni B and Zanolari B. Glucose-permease of the bacterial phosphotransferase system. Gene cloning, overproduction, and amino acid sequence of enzyme IIGlc. J Biol Chem 261:16398-403 (1986) PMID:3023349
